Candidate Homo sapiens genes, from OCR of the figure and alias matching: GATA3, GATA2, GATA4, MAP2K1, MAP2K2, GATA5, MAPK1, GATA1, ROCK1, GATA6, MAPK3, ROCK2, RHOA

Caption: Signaling stimuli trigger the generation of ROS, which in turn (i) activate MEK, phosphorylating ERK and (ii) activate RhoA/ROCK pathway, facilitating ERK nuclear translocation. In the nucleus, ERK then phosphorylates and activates GATA4.
Paper: Cell signalling pathways for the regulation of GATA4 transcription factor: Implications for cell growth and apoptosis. Yuichiro J. Suzuki. Cell Signal. ;23(7):1094-1099. PMC3078531, F5
Pathway figure: Cell signalling pathways for the regulation of GATA4 transcription factor: Implications for cell growth and apoptosis
